Reaction: GDP + H(+) + Thioredoxin = dGDP + trdox + H2O
Mass and charge balanced.

The same reaction in each source database:
- ModelSEED: GDP + trdrd = H2O + dGDP + trdox

Names: 2'-Deoxyguanosine 5'-diphosphate:oxidized-thioredoxin 2'-oxidoreductase; 2'-Deoxyguanosine 5'-diphosphate:oxidized-thioredoxin; 2'-oxidoreductase; R02019; Ribonucleotide reductase: GDP; gdp reductase; ribonucleoside-diphosphate reductase (GDP); ribonucleoside-diphosphate reductase alpha chain; ribonucleoside-diphosphate reductase beta chain; ribonucleoside-diphosphatereductase-GDP; ribonucleoside-diphosphate reductase (GDP), nuclear; RNDR2n; ribonucleoside-diphosphate reductase
EC numbers: 1.17.4.1 (ribonucleoside-diphosphate reductase)
Source identifiers: ModelSEED rxn05233, ModelSEED rxn30429
MetaNetX MNXR146323
